MNXR192901: reaction in the MetaNetX namespace

Reaction: L-asparagine (MNXM1107821) + a holo [ClbN polyketide synthase] (MNXM1134229) + ATP (MNXM3) = L-asparaginyl-[ClbN polyketide synthase] (MNXM1134006) + diphosphate (MNXM11) + AMP (MNXM728294)
Mass and charge balanced.
Compounds:
- L-asparagine (MNXM1107821; chebi:58048), C4H8N2O3, charge 0, SMILES NC(=O)C[C@H]([NH3+])C(=O)[O-]
- a holo [ClbN polyketide synthase] (MNXM1134229; metacycM:ClbN-PKS), C14H25N3O8PS*2, charge -1, SMILES [*]N[C@@H](COP(=O)([O-])OCC(C)(C)[C@@H](O)C(=O)NCCC(=O)NCCS)C([*])=O
- ATP (MNXM3; chebi:30616), C10H12N5O13P3, charge -4, SMILES NC1=NC=NC2=C1N=CN2[C@@H]1O[C@H](COP(=O)([O-])OP(=O)([O-])OP(=O)([O-])[O-])[C@@H](O)[C@H]1O
- L-asparaginyl-[ClbN polyketide synthase] (MNXM1134006; metacycM:Asn-ClbN-PKS), C18H32N5O10PS*2, charge 0, SMILES [*]N[C@@H](COP(=O)([O-])OCC(C)(C)[C@@H](O)C(=O)NCCC(=O)NCCSC(=O)[C@@H]([NH3+])CC(N)=O)C([*])=O
- diphosphate (MNXM11; chebi:33019), HO7P2, charge -3, SMILES [H]OP(=O)([O-])OP(=O)([O-])[O-]
- AMP (MNXM728294; chebi:456215), C10H12N5O7P, charge -2, SMILES NC1=NC=NC2=C1N=CN2[C@@H]1O[C@H](COP(=O)([O-])[O-])[C@@H](O)[C@H]1O
EC numbers: 6.2.1

The same reaction in each source database:
- MetaCyc RXN-21146: ATP + L-asparagine + a holo [ClbN polyketide synthase] => AMP + diphosphate + L-asparaginyl-[ClbN polyketide synthase]
